# Signal recognition particle
Organism: Caenorhabditis elegans
Complex Portal accession: CPX-26641
Also called: SRP complex

A conserved ribonucleoprotein particle, which includes in its structure a small cytoplasmic RNA (scRNA). In co-translational targeting of membrane and secretory proteins, SRP recognizes signal sequences as soon as they emerge from the ribosomal polypeptide exit tunnel and binds to the ribosome-nascent chain complex (RNC), leading to retardation of peptide elongation. The SRP-RNC complex is targeted to the endoplasmic reticulum (ER) membrane by interaction with the SRP receptor (SR). After docking to the membrane, the RNC is transferred to the protein-conducting channel, the translocon, and protein synthesis continues. The SRP-SR complex dissociates from the ribosome and, as a result of GTP hydrolysis, SRP and SR dissociate from each other. The genes encoding scR1 and SRP54 are not essential for growth, although SRP-deficient cells grow poorly, suggesting that an alternative, SRP-independent targeting pathway(s) to the ER membrane exists.

Properties: GTP binding to both SRP and SR is required for SRP-SR complex formation. Signal sequence binding and GTP-dependent interaction with SR are mediated by the SRP54 subunit, a multidomain protein with an N-terminal four-helix bundle (N domain), a central GTPase domain (G domain) and a C-terminal methionine-rich domain (M domain).

Gene Ontology: signal recognition particle, endoplasmic reticulum targeting (GO:0005786); GTPase activity (GO:0003924); SRP-dependent cotranslational protein targeting to membrane, signal sequence recognition (GO:0006617)

Components:
1. UniProt EBI-67124442
2. F21D5.7 (UniProt G5EE80)
3. F25G6.8 (Signal recognition particle 14 kDa protein, UniProt O16927)
4. F37F2.2 (Probable signal recognition particle 19 kDa protein, UniProt O61749)
5. ZK512.4 (Signal recognition particle 9 kDa protein, UniProt P34642)
6. srpa-72 (Signal recognition particle subunit SRP72, UniProt P91240)
7. srpa-68 (Signal recognition particle subunit SRP68, UniProt Q20822)

EC: 3.6.5.4
Rhea reactions: RHEA:19669
Evidence: biological system reconstruction evidence based on inference from background scientific knowledge used in manual assertion (ECO:0005547)
References: PMID 40377270